Recon3D flux-consistent model: Fatty acid oxidation (part 7 of 8)
Organism: Homo sapiens
961 reactions and 90 genes.

717. Transport of Hexadecanedioyl Coa (HEXDICOAACBP)
   Hexadecanedioyl Coenzyme A [endoplasmic reticulum] ⇌ Hexadecanedioyl Coenzyme A [cytosol]
   Genes: DBI
   Evidence: PMID 20511713, 11859412, 16908521, 8001684
   Note: required for the production of C16DC. acyl coA binding protein is localized in cytosol, nucelus, golgi, E.R., mitochondrial inter memebrane space. In mitochondria its released when the integrity of the organelle is compromised. It has wide role in lipid metabolism, also acts as a coA transporter between different cellular compartments. can transport accumulated acyl coAs from cutosol into mitochondria for beta oxidation or into cytosol for either transport into other compartemnts or for elliciting signalling cascades.

718. Transport of Hexadecanedioyl Coa (HEXDICOAACBPx)
   Hexadecanedioyl Coenzyme A [endoplasmic reticulum] → Hexadecanedioyl Coenzyme A [peroxisome]
   Genes: DBI
   Evidence: PMID 20511713, 11859412, 16908521, 8001684
   Note: required for the production of short chain DC in peroxisomes. Alternatively C16 DC can also be produced from C18DC and other higher DC. Peroxisomes does not contain ACBP, so this reaction is irrerversible

719. Fatty Acid Beta Oxidation (C16Dc->C14Dc), Peroxisomal (FAOXC16DCC14DCx)
   Nicotinamide Adenine Dinucleotide + Coenzyme A + Oxygen + Water + Hexadecanedioyl Coenzyme A → Proton + Nicotinamide Adenine Dinucleotide - Reduced + Acetyl Coenzyme A + Hydrogen Peroxide + Tetradecanedioyl Coenzyme A  (peroxisome)
   Genes: ACOX1 and EHHADH and HSD17B4 and ACAA1
   Evidence: PMID 15060085, 9827430
   Note: to acetyl coA and accumulates and then combines with free carnitine and ultimately excreated in urine

720. Fatty Acid Beta Oxidation (C14Dc->C12Dc), Peroxisomal (FAOXC14DCC12DCx)
   Nicotinamide Adenine Dinucleotide + Coenzyme A + Oxygen + Water + Tetradecanedioyl Coenzyme A → Proton + Nicotinamide Adenine Dinucleotide - Reduced + Acetyl Coenzyme A + Hydrogen Peroxide + Dodecanedioyl Coenzyme A  (peroxisome)
   Genes: ACOX1 and EHHADH and HSD17B4 and ACAA1
   Evidence: PMID 15060085, 9827430, 12651823
   Note: as a C3DC.HMDB02095,PMID: 12651823

721. Thioesterification of Dodecanedioyl Coenzyme A for Release into Cytosol (C12DCACOT)
   Water + Dodecanedioyl Coenzyme A → Proton + Coenzyme A + Dodecanedioic Acid  (peroxisome)
   Genes: ACOT8
   Evidence: PMID 15007068, 18538142
   Note: human peroxisomal thioesterases are ACOT-4 and ACOT-8. ACOT 4 is specific for C4DC and C5DC, where as ACOT-8 catalyzes wide range of substrates. One proton added to the product for balancing

722. Transport of Dodecanedioic Acid by Diffusion (C12DCTD)
   Dodecanedioic Acid [peroxisome] ⇌ Dodecanedioic Acid [cytosol]
   Note: simple diffusion of fatty acids freely across membranes

723. Activation of Dodecanedioic Acid (C12DCACT)
   Adenosine Triphosphate + Coenzyme A + Dodecanedioic Acid → Adenosine Monophosphate + Diphosphate + Dodecanedioyl Coenzyme A  (cytosol)
   Note: dicarboxylic coa synthetase, origin and gene not known

724. Fatty Acid Beta Oxidation (C12Dc->C10Dc), Peroxisomal (FAOXC12DCC10DCx)
   Nicotinamide Adenine Dinucleotide + Coenzyme A + Oxygen + Water + Dodecanedioyl Coenzyme A → Proton + Nicotinamide Adenine Dinucleotide - Reduced + Acetyl Coenzyme A + Hydrogen Peroxide + Sebacoyl Coenzyme A  (peroxisome)
   Genes: ACOX1 and EHHADH and HSD17B4 and ACAA1
   Evidence: PMID 15060085, 9827430

725. Fatty Acid Beta Oxidation (C10Dc->C8Dc) (FAOXC10DCC8DCx)
   Nicotinamide Adenine Dinucleotide + Coenzyme A + Oxygen + Water + Sebacoyl Coenzyme A → Proton + Nicotinamide Adenine Dinucleotide - Reduced + Acetyl Coenzyme A + Hydrogen Peroxide + Suberyl Coenzyme A  (peroxisome)
   Genes: ACOX1 and EHHADH and HSD17B4 and ACAA1
   Evidence: PMID 15060085, 9827430

726. Fatty Acid Beta Oxidation (C8Dc->C6Dc), Peroxisomal (FAOXC8DCC6DCx)
   Nicotinamide Adenine Dinucleotide + Coenzyme A + Oxygen + Water + Suberyl Coenzyme A → Proton + Nicotinamide Adenine Dinucleotide - Reduced + Acetyl Coenzyme A + Hydrogen Peroxide + Adipoyl Coenzyme A  (peroxisome)
   Genes: ACOX1 and EHHADH and HSD17B4 and ACAA1
   Evidence: PMID 15060085, 9827430

727. Thioesterification of Adipoyl Coenzyme A for Release into Cytosol (ADPCOAPTE)
   Water + Adipoyl Coenzyme A → Proton + Coenzyme A + Adipic Acid  (peroxisome)
   Genes: ACOT8
   Evidence: PMID 15007068, 18538142
   Note: human peroxisomal thioesterases are ACOT-4 and ACOT-8. ACOT 4 is specific for C4DC and C5DC, where as ACOT-8 catalyzes wide range of substrates. One proton added to the product for balancing

728. Transport into Cytosol (Diffusion) (ADPACtx)
   Adipic Acid [peroxisome] ⇌ Adipic Acid [cytosol]
   Note: simple diffusion of fatty acids freely across membranes

729. Activation of Adipic Acid for Formation of Adipoyl Carnitine (ADPACDAc)
   Adenosine Triphosphate + Coenzyme A + Adipic Acid → Adenosine Monophosphate + Diphosphate + Adipoyl Coenzyme A  (cytosol)
   Note: dicarboxylic coa synthetase, origin and gene not known

730. Fatty Acid Beta Oxidation (C6Dc->C4Dc), Peroxisomal (FAOXC6DCC4DCx)
   Nicotinamide Adenine Dinucleotide + Coenzyme A + Oxygen + Water + Adipoyl Coenzyme A → Proton + Nicotinamide Adenine Dinucleotide - Reduced + Acetyl Coenzyme A + Hydrogen Peroxide + Succinyl Coenzyme A  (peroxisome)
   Genes: ACOX1 and EHHADH and HSD17B4 and ACAA1
   Evidence: PMID 15060085, 9827430

731. Thioesterification of Succinyl Coenzyme A for Release into Cytosol (SUCCOAPET), EC 3.1.2.3
   Water + Succinyl Coenzyme A → Proton + Coenzyme A + Succinate  (peroxisome)
   Genes: ACOT4 or ACOT8
   Evidence: PMID 15007068, 18538142
   Note: human peroxisomal thioesterases are ACOT-4 and ACOT-8. ACOT 4 is specific for C4DC and C5DC, where as ACOT-8 catalyzes wide range of substrates. One proton added to the product for balancing

732. Formation of 3-Hydroxy-Adipoyl Coa (3HADICOAx), EC 1.3.3.6, 4.2.1.17
   Oxygen + Water + Adipoyl Coenzyme A → Hydrogen Peroxide + 3-Hydroxy-Adipoyl Coenzyme A  (peroxisome)
   Genes: (ACOX1 and ECH1) or (ACOX1 and EHHADH) or (ACOX1 and ECH1) or (ACOX1 and EHHADH)
   Evidence: PMID 2739576

733. Formation of 3-Hydroxy-Adipate (3HADPACx)
   Water + 3-Hydroxy-Adipoyl Coenzyme A → Proton + Coenzyme A + 3-Hydroxy-Adipate  (peroxisome)
   Evidence: PMID 2739576

734. Thioesterification of Suberyl Coenzyme A for Release into Cytosol (SBCOAACOTx)
   Water + Suberyl Coenzyme A → Proton + Coenzyme A + Suberic Acid  (peroxisome)
   Genes: ACOT8
   Evidence: PMID 15007068, 18538142
   Note: human peroxisomal thioesterases are ACOT-4 and ACOT-8. ACOT 4 is specific for C4DC and C5DC, where as ACOT-8 catalyzes wide range of substrates. One proton added to the product for balancing

735. Transport of Suberic Acid into Cytosol (Diffusion) (SUBEACtx)
   Suberic Acid [peroxisome] ⇌ Suberic Acid [cytosol]
   Note: simple diffusion of fatty acids freely across membranes

736. Activation of Suberic Acid for Formation of Suberyl Carnitine (SUBERICACT)
   Adenosine Triphosphate + Coenzyme A + Suberic Acid → Adenosine Monophosphate + Diphosphate + Suberyl Coenzyme A  (cytosol)
   Note: dicarboxylic coa synthetase, origin and gene not known

737. Formation of 3-Hydoxy-Suberyl Coa (3OHSUBCOAx), EC 1.3.3.6, 4.2.1.17
   Oxygen + Water + Suberyl Coenzyme A → Hydrogen Peroxide + 3-Hydoxy-Suberyl Coenzyme A  (peroxisome)
   Genes: (ACOX1 and ECH1) or (ACOX1 and EHHADH) or (ACOX1 and ECH1) or (ACOX1 and EHHADH)
   Note: The 3-OH-dicarboxylic acids with chain lengths longer than 10 are good substrates for ebta-oxidation

738. Formation of 3-Hydoxy-Suberic Acid (3OHSUBACx)
   Water + 3-Hydoxy-Suberyl Coenzyme A → Proton + Coenzyme A + 3-Hydoxy-Suberic Acid  (peroxisome)
   Note: The 3-OH-dicarboxylic acids with chain lengths longer than 10 are good substrates for ebta-oxidation

739. Thioesterification of Sebacoylcoa for Release into Cytosol (SEBCOAPET)
   Water + Sebacoyl Coenzyme A → Proton + Coenzyme A + Sebacicacid  (peroxisome)
   Genes: ACOT8
   Evidence: PMID 15007068, 18538142
   Note: human peroxisomal thioesterases are ACOT-4 and ACOT-8. ACOT 4 is specific for C4DC and C5DC, where as ACOT-8 catalyzes wide range of substrates. One proton added to the product for balancing

740. Formation of 3-Hydroxy-Sebacoyl Coa (3OHSEBCOAx), EC 1.3.3.6, 4.2.1.17
   Oxygen + Water + Sebacoyl Coenzyme A → Hydrogen Peroxide + 3-Hydroxy-Sebacoyl Coenzyme A  (peroxisome)
   Genes: (ACOX1 and ECH1) or (ACOX1 and EHHADH) or (ACOX1 and ECH1) or (ACOX1 and EHHADH)
   Evidence: PMID 8295400, 14708889, 1444166
   Note: An infant with glycogen storage disease and prolonged malnourishment showed a urinary organic acid profile during an episode of fasting hypoglycaemia with inappropriate hypoketotic dicarboxylic aciduria that was indistinguishable from that reported in long-chain L-3-hydroxyacyl-CoA dehydrogenase deficiency. Although there was a striking elevation of urinary 3-hydroxydecanedioic acid, the ratios between hydroxydicarboxylic acids were consistent with values reported to be indicate of medium-chain acyl-CoA dehydrogenase deficiency. We suspect that the fasting 3-hydroxydicarboxylic aciduria was at

741. Formation of 3-Hydroxy-Sebacic Acid (3OHSEBACx)
   Water + 3-Hydroxy-Sebacoyl Coenzyme A → Proton + Coenzyme A + 3-Hydroxy-Sebacic Acid  (peroxisome)
   Evidence: PMID 8295400, 14708889, 1444166
   Note: An infant with glycogen storage disease and prolonged malnourishment showed a urinary organic acid profile during an episode of fasting hypoglycaemia with inappropriate hypoketotic dicarboxylic aciduria that was indistinguishable from that reported in long-chain L-3-hydroxyacyl-CoA dehydrogenase deficiency. Although there was a striking elevation of urinary 3-hydroxydecanedioic acid, the ratios between hydroxydicarboxylic acids were consistent with values reported to be indicate of medium-chain acyl-CoA dehydrogenase deficiency. We suspect that the fasting 3-hydroxydicarboxylic aciduria was at

742. Fatty Acid Beta Oxidation (C5->C5Oh), Mitochondrial (FAOXC5C5OHm)
   Water + 3-Methylbut-2-Enoyl Coenzyme A → 3-Hydroxyisovaleryl Coenzyme A  (mitochondrion)
   Note: alpha keto acid decarboxylase catalyzes leucine degradation, due to the absence of the next enzyme i.e acyl coA dehydrogenase isovaleryl coA accumulates and combines with free carnitine forming C5OH fattyl acyl carnitine.HMDB00754

743. Transport of 3-Hydroxyisovalerylcoa from Mitochondria into the Cytosol (HIVCACBP)
   3-Hydroxyisovaleryl Coenzyme A [mitochondrion] ⇌ 3-Hydroxyisovaleryl Coenzyme A [cytosol]
   Genes: DBI
   Evidence: PMID 20511713, 11859412, 16908521, 8001684
   Note: acyl coA binding protein is localized in cytosol, nucelus, golgi, E.R., mitochondrial inter memebrane space. In mitochondria its released when the integrity of the organelle is compromised. It has wide role in lipid metabolism, also acts as a coA transporter between different cellular compartments. can transport accumulated acyl coAs from cutosol into mitochondria for beta oxidation or into cytosol for either transport into other compartemnts or for elliciting signalling cascades.

744. Transport of Glutaryl Coenzyme A from Mitochondria into Cytosol (GLUTCOAACBP)
   Glutaryl Coenzyme A [mitochondrion] ⇌ Glutaryl Coenzyme A [cytosol]
   Genes: DBI
   Evidence: PMID 20511713, 11859412, 16908521, 8001684
   Note: acyl coA binding protein is localized in cytosol, nucelus, golgi, E.R., mitochondrial inter memebrane space. In mitochondria its released when the integrity of the organelle is compromised. It has wide role in lipid metabolism, also acts as a coA transporter between different cellular compartments. can transport accumulated acyl coAs from cutosol into mitochondria for beta oxidation or into cytosol for either transport into other compartemnts or for elliciting signalling cascades.

745. Transport of Isovaleryl Coenzyme A from Mitochondria into Cytosol (IVCOAACBP)
   Isovaleryl Coenzyme A [mitochondrion] → Isovaleryl Coenzyme A [cytosol]
   Genes: DBI
   Evidence: PMID 20511713, 11859412, 16908521, 8001684
   Note: acyl coA binding protein is localized in cytosol, nucelus, golgi, E.R., mitochondrial inter memebrane space. In mitochondria its released when the integrity of the organelle is compromised. It has wide role in lipid metabolism, also acts as a coA transporter between different cellular compartments. can transport accumulated acyl coAs from cutosol into mitochondria for beta oxidation or into cytosol for either transport into other compartemnts or for elliciting signalling cascades.

746. Uptake of Vaccenic Acid (OCT11EFATP)
   Adenosine Triphosphate [cytosol] + Coenzyme A [cytosol] + Vaccenic Acid [extracellular space] → Adenosine Monophosphate [cytosol] + Diphosphate [cytosol] + 11-Octadecenoyl Coenzyme A [cytosol]
   Genes: SLC27A1 or SLC27A2 or SLC27A3 or SLC27A4 or SLC27A5 or SLC27A6
   Evidence: PMID 16868315, 17901542, 17495600
   Note: fatty acid transport proteins mediate the uptake of long and very long chain fatty acids. These transport proteins are widely distributed and thought to possess fatty acid activating properties. May requires other proteins also.

747. Activation of Succinate (SUCCACT)
   Adenosine Triphosphate + Coenzyme A + Succinate → Adenosine Monophosphate + Diphosphate + Succinyl Coenzyme A  (cytosol)
   Note: dicarboxylic coa synthetase, origin and gene not known

748. Hydrolysis of Tetradecadienoyl Coenzyme A to Cis-5, 8-Tetradecadienoic Acid (TETDECA511ACc), EC 3.1.2.2
   Water + Tetradecadienoyl Coenzyme A → Proton + Coenzyme A + Cia-5,8, Tetradecadienoic Acid  (cytosol)
   Note: hydrolysis of acylCoA to release the free fatty acids. One proton added to product side for mass and element balancing.

749. Hydrolysis of Fatty Acyl Coenzyme A (14:1) (TTDCEAc)
   Water + Tetradecenoyl Coenzyme A (N-C14:1) → Proton + Coenzyme A + 9E-Tetradecenoic Acid (N-C14:1)  (cytosol)
   Genes: ACOT1
   Note: Acyl-CoA thioesterases are a group of enzymes that catalyze the hydrolysis of acyl-CoAs to the free fatty acid and coenzyme A (CoASH), providing the potential to regulate intracellular levels of acyl-CoAs, free fatty acids and CoASH. Active towards fatty acyl-CoA with chain-lengths of C12-C16. (Q86TX2 - ACOT1_HUMAN)

750. Formation of 7-Hydroxy-Octanoate (7OHOCTAc)
   Oxygen + Proton + Nicotinamide Adenine Dinucleotide Phosphate - Reduced + Octanoate (N-C8:0) → Water + Nicotinamide Adenine Dinucleotide Phosphate + 7-Hydroxy-Octanoate  (cytosol)
   Evidence: PMID 8799296, 2094705
   Note: Three new metabolites of medium-chain fatty acid oxidation, 3-, 6- and 7-hydroxyoctanoyl beta-D-glucuronide, were identified in the urine of six infants who were fed a diet enriched in medium-chain triglycerides (MCT). Glucuronides were extracted from the urine by organic solvent extraction with ethyl acetate and by solid-phase extraction on Sep-Pak C18 cartridges. The compounds of interest were also purified from the organic solvent extract by preparative one-dimensional thin-layer chromatography. Cleavage of the glucuronides was achieved by either alkaline hydrolysis or enzymatic hydrolysis 

751. Palmitoyl Coenzyme A Hydrolase (HMR_0193), EC 3.1.2.2
   Water + Tridecanoyl Coenzyme A → Proton + Coenzyme A + Tridecanoic Acid  (cytosol)
   Genes: ACOT7 or ACOT2 or BAAT or ACOT4 or ACOT1 or ACOT6 or LOC344967

752. Palmitoyl Coenzyme A Hydrolase (HMR_0201), EC 3.1.2.2
   Water + 9E-Tetradecenoyl Coenzyme A → Proton + Coenzyme A + 9E-Tetradecenoic Acid (N-C14:1)  (cytosol)
   Genes: ACOT7 or ACOT2 or BAAT or ACOT4 or ACOT1 or ACOT6 or LOC344967

753. Palmitoyl Coenzyme A Hydrolase (HMR_0206), EC 3.1.2.2
   Water + Cis-Myrist-7-Enoyl Coenzyme A → Proton + Coenzyme A + 7Z-Tetradecenoic Acid  (cytosol)
   Genes: ACOT7 or ACOT2 or BAAT or ACOT4 or ACOT1 or ACOT6 or LOC344967

754. Palmitoyl Coenzyme A Hydrolase (HMR_0210), EC 3.1.2.2
   Water + 5Z-Tetradecenoyl Coenzyme A → Proton + Coenzyme A + 5Z-Tetradecenoic Acid  (cytosol)
   Genes: ACOT7 or ACOT2 or BAAT or ACOT4 or ACOT1 or ACOT6 or LOC344967

755. Palmitoyl Coenzyme A Hydrolase (HMR_0234), EC 3.1.2.2
   Water + 7Z-Hexadecenoyl Coenzyme A → Proton + Coenzyme A + 7Z-Hexadecenoic Acid  (cytosol)
   Genes: ACOT7 or ACOT2 or BAAT or ACOT4 or ACOT1 or ACOT6 or LOC344967

756. Palmitoyl Coenzyme A Hydrolase (HMR_0242), EC 3.1.2.2
   Water + 10Z-Heptadecenoyl Coenzyme A → Proton + Coenzyme A + 10Z-Heptadecenoic Acid  (cytosol)
   Genes: ACOT7 or ACOT2 or BAAT or ACOT4 or ACOT1 or ACOT6 or LOC344967

757. Palmitoyl Coenzyme A Hydrolase (HMR_0246), EC 3.1.2.2
   Water + 9Z-Heptadecenoyl Coenzyme A → Proton + Coenzyme A + 9Z-Heptadecenoic Acid  (cytosol)
   Genes: ACOT7 or ACOT2 or BAAT or ACOT4 or ACOT1 or ACOT6 or LOC344967

758. Palmitoyl Coenzyme A Hydrolase (HMR_0256), EC 3.1.2.2
   Water + 13Z-Octadecenoyl Coenzyme A → Proton + Coenzyme A + 13Z-Octadecenoic Acid  (cytosol)
   Genes: ACOT7 or ACOT2 or BAAT or ACOT4 or ACOT1 or ACOT6 or LOC344967

759. Palmitoyl Coenzyme A Hydrolase (HMR_0268), EC 3.1.2.2
   Water + 9E-Octadecenoic Acid → Proton + Coenzyme A + (9E)-Octadecenoic Acid  (cytosol)
   Genes: ACOT7 or ACOT2 or BAAT or ACOT4 or ACOT1 or ACOT6 or LOC344967

760. Fatty-Acid- Coenzyme A Ligase (FACOAL1813), EC 6.2.1.3
   Adenosine Triphosphate + Coenzyme A + (9E)-Octadecenoic Acid → Adenosine Monophosphate + Diphosphate + (2E)-Octadecenoyl Coenzyme A  (cytosol)
   Genes: ACSL1
   Evidence: PMID 15292367

761. Palmitoyl Coenzyme A Hydrolase (HMR_0272), EC 3.1.2.2
   Water + 7Z-Octadecenoyl Coenzyme A → Proton + Coenzyme A + 7Z-Octadecenoic Acid  (cytosol)
   Genes: ACOT7 or ACOT2 or BAAT or ACOT4 or ACOT1 or ACOT6 or LOC344967

762. Palmitoyl Coenzyme A Hydrolase (HMR_0290), EC 3.1.2.2
   Water + 13Z-Eicosenoyl Coenzyme A → Proton + Coenzyme A + 13Z-Eicosenoic Acid  (cytosol)
   Genes: ACOT7 or ACOT2 or BAAT or ACOT4 or ACOT1 or ACOT6 or LOC344967

763. Palmitoyl Coenzyme A Hydrolase (HMR_0298), EC 3.1.2.2
   Water + 9Z-Eicosenoyl Coenzyme A → Proton + Coenzyme A + 9Z-Eicosenoic Acid  (cytosol)
   Genes: ACOT7 or ACOT2 or BAAT or ACOT4 or ACOT1 or ACOT6 or LOC344967

764. Palmitoyl Coenzyme A Hydrolase (HMR_0302), EC 3.1.2.2
   Water + 8Z,11Z-Eicosadienoyl Coenzyme A → Proton + Coenzyme A + 8Z,11Z-Eicosadienoic Acid  (cytosol)
   Genes: ACOT7 or ACOT2 or BAAT or ACOT4 or ACOT1 or ACOT6 or LOC344967

765. Palmitoyl Coenzyme A Hydrolase (HMR_0306), EC 3.1.2.2
   Water + 5Z,8Z,11Z-Eicosatrienoyl Coenzyme A → Coenzyme A + 5Z,8Z,11Z-Eicosatrienoic Acid  (cytosol)
   Genes: ACOT7 or ACOT2 or BAAT or ACOT4 or ACOT1 or ACOT6 or LOC344967

766. Palmitoyl Coenzyme A Hydrolase (HMR_0324), EC 3.1.2.2
   Water + 11Z-Docosenoyl Coenzyme A → Proton + Coenzyme A + 11Z-Docosenoic Acid  (cytosol)
   Genes: ACOT7 or ACOT2 or BAAT or ACOT4 or ACOT1 or ACOT6 or LOC344967

767. Palmitoyl Coenzyme A Hydrolase (HMR_0328), EC 3.1.2.2
   Water + Tricosanoyl Coenzyme A → Proton + Coenzyme A + Tricosanoic Acid  (cytosol)
   Genes: ACOT7 or ACOT2 or BAAT or ACOT4 or ACOT1 or ACOT6 or LOC344967

768. Palmitoyl Coenzyme A Hydrolase (HMR_0346), EC 3.1.2.2
   Water + 17Z-Hexacosenoyl Coenzyme A → Proton + Coenzyme A + 17Z-Hexacosenoic Acid  (cytosol)
   Genes: ACOT7 or ACOT2 or BAAT or ACOT4 or ACOT1 or ACOT6 or LOC344967

769. Palmitoyl Coenzyme A Hydrolase (HMR_0382), EC 3.1.2.2
   Water + 11Z,14Z,17Z-Eicosatrienoyl Coenzyme A → Proton + Coenzyme A + 11Z,14Z,17Z-Eicosatrienoic Acid  (cytosol)
   Genes: ACOT7 or ACOT2 or BAAT or ACOT4 or ACOT1 or ACOT6 or LOC344967

770. Palmitoyl Coenzyme A Hydrolase (HMR_0386), EC 3.1.2.2
   Water + 13Z,16Z,19Z-Docosatrienoyl Coenzyme A → Proton + Coenzyme A + 13Z,16Z,19Z-Docosatrienoic Acid  (cytosol)
   Genes: ACOT7 or ACOT2 or BAAT or ACOT4 or ACOT1 or ACOT6 or LOC344967

771. Palmitoyl Coenzyme A Hydrolase (HMR_0434), EC 3.1.2.2
   Water + 13Z,16Z-Docosadienoyl Coenzyme A → Proton + Coenzyme A + 13Z,16Z-Docosadienoic Acid  (cytosol)
   Genes: ACOT7 or ACOT2 or BAAT or ACOT4 or ACOT1 or ACOT6 or LOC344967

772. HMR 3053 (HMR_3053)
   11 Nicotinamide Adenine Dinucleotide + 11 Coenzyme A + 7 Oxygen + 11 Water + 12Z,15Z,18Z,21Z-Tetracosatetraenoyl Coenzyme A → 11 Proton + 11 Nicotinamide Adenine Dinucleotide - Reduced + 12 Acetyl Coenzyme A + 7 Hydrogen Peroxide  (peroxisome)

773. HMR 3054 (HMR_3054), EC 2.3.1.7
   11 Nicotinamide Adenine Dinucleotide + 11 Coenzyme A + 6 Oxygen + 11 Water + (9Z,12Z,15Z,18Z,21Z)-Tetracosapentaenoyl Coenzyme A → 11 Proton + 11 Nicotinamide Adenine Dinucleotide - Reduced + 12 Acetyl Coenzyme A + 6 Hydrogen Peroxide  (peroxisome)

774. HMR 3055 (HMR_3055)
   11 Nicotinamide Adenine Dinucleotide + 11 Coenzyme A + 11 Oxygen + 11 Water + (9Z,12Z,15Z,18Z)-Tetracosatetraenoyl Coenzyme A → 3 Proton + 11 Nicotinamide Adenine Dinucleotide - Reduced + 12 Acetyl Coenzyme A + 11 Hydrogen Peroxide  (peroxisome)

775. HMR 3056 (HMR_3056), EC 2.3.1.7
   10 Nicotinamide Adenine Dinucleotide + 10 Coenzyme A + 10 Oxygen + 10 Water + Tricosanoyl Coenzyme A → 10 Proton + 10 Nicotinamide Adenine Dinucleotide - Reduced + 10 Acetyl Coenzyme A + 10 Hydrogen Peroxide + Propanoyl Coenzyme A  (peroxisome)
   Evidence: PMID 16756494

776. Acyl Coenzyme A Oxidase (HMR_3057), EC 1.3.3.6
   Oxygen + Hexacosanoyl Coenzyme A → Hydrogen Peroxide + (2E)-Hexacosenoyl Coenzyme A  (peroxisome)
   Genes: ACOX3 or ACOX1
   Evidence: PMID 7876265, 17458872

777. Enoyl Coenzyme A Hydratase (HMR_3058), EC 4.2.1.17
   Water + (2E)-Hexacosenoyl Coenzyme A → 3-Hydroxyhexacosanoyl Coenzyme A  (peroxisome)
   Genes: EHHADH
   Evidence: PMID 16385454, 8902629, 9089413

778. 3-Hydroxyacyl Coenzyme A Dehydrogenase (HMR_3059), EC 1.1.1.35, 1.1.1.211
   Nicotinamide Adenine Dinucleotide + 3-Hydroxyhexacosanoyl Coenzyme A → Proton + Nicotinamide Adenine Dinucleotide - Reduced + 3-Oxohexacosyl Coenzyme A  (peroxisome)
   Genes: EHHADH or HSD17B4
   Evidence: PMID 16385454, 8902629, 9089413

779. Acetyl Coenzyme A Acyltransferase (Tetracosanoyl Coenzyme A), Peroxisomal (ACACT9p), EC 2.3.1.16
   Coenzyme A + 3-Oxohexacosyl Coenzyme A → Acetyl Coenzyme A + Tetracosanoyl Coenzyme A  (peroxisome)
   Genes: ACAA1
   Evidence: PMID 1679347

780. Medium-Chain Acyl Coenzyme A Dehydrogenase (HMR_3107), EC 1.3.8.7, 1.3.8.8, 1.3.8.9, 1.3.99.-
   Flavin Adenine Dinucleotide Oxidized + Docosanoyl Coenzyme A → Flavin Adenine Dinucleotide Reduced + (2E)-Docosenoyl Coenzyme A  (mitochondrion)
   Genes: ACADVL or ACADL or ACADM or ACAD9

781. Enoyl Coenzyme A Hydratase (HMR_3108), EC 4.2.1.17
   Water + (2E)-Docosenoyl Coenzyme A → 3-Hydroxydocosanoyl Coenzyme A  (mitochondrion)
   Genes: HADHA or ECHS1

782. 3-Hydroxyacyl Coenzyme A Dehydrogenase (HMR_3109), EC 1.1.1.35, 1.1.1.211
   Nicotinamide Adenine Dinucleotide + 3-Hydroxydocosanoyl Coenzyme A → Proton + Nicotinamide Adenine Dinucleotide - Reduced + 3-Oxodocosanoyl Coenzyme A  (mitochondrion)
   Genes: HSD17B10 or HADHA or HADH

783. Acetyl Coenzyme A C-Acyltransferase (HMR_3110), EC 2.3.1.16, 1.1.1.211
   Coenzyme A + 3-Oxodocosanoyl Coenzyme A → Acetyl Coenzyme A + Arachidoyl Coenzyme A  (mitochondrion)
   Genes: HADHA or HADHB or ACAA2

784. Medium-Chain Acyl Coenzyme A Dehydrogenase (HMR_3170), EC 1.3.8.7, 1.3.8.8, 1.3.8.9, 1.3.99.-
   Flavin Adenine Dinucleotide Oxidized + Heneicosanoyl Coenzyme A → Flavin Adenine Dinucleotide Reduced + (2E)-Heneicosenoyl Coenzyme A  (mitochondrion)
   Genes: ACADVL or ACADL or ACADM or ACAD9

785. Enoyl Coenzyme A Hydratase (HMR_3171), EC 4.2.1.17
   Water + (2E)-Heneicosenoyl Coenzyme A → 3-Hydroxyheneicosanoyl Coenzyme A  (mitochondrion)
   Genes: HADHA or ECHS1

786. 3-Hydroxyacyl Coenzyme A Dehydrogenase (HMR_3172), EC 1.1.1.35, 1.1.1.211
   Nicotinamide Adenine Dinucleotide + 3-Hydroxyheneicosanoyl Coenzyme A → Proton + Nicotinamide Adenine Dinucleotide - Reduced + 3-Oxoheneicosanoyl Coenzyme A  (mitochondrion)
   Genes: HSD17B10 or HADHA or HADH

787. Acetyl Coenzyme A C-Acyltransferase (HMR_3173), EC 2.3.1.16, 1.1.1.211
   Coenzyme A + 3-Oxoheneicosanoyl Coenzyme A → Acetyl Coenzyme A + Nonadecanoyl Coenzyme A  (mitochondrion)
   Genes: HADHA or HADHB or ACAA2

788. Medium-Chain Acyl Coenzyme A Dehydrogenase (HMR_3174), EC 1.3.8.7, 1.3.8.8, 1.3.8.9, 1.3.99.-
   Flavin Adenine Dinucleotide Oxidized + Nonadecanoyl Coenzyme A → Flavin Adenine Dinucleotide Reduced + (2E)-Nonadecenoyl Coenzyme A  (mitochondrion)
   Genes: ACADVL or ACADL or ACADM or ACAD9

789. Enoyl Coenzyme A Hydratase (HMR_3175), EC 4.2.1.17
   Water + (2E)-Nonadecenoyl Coenzyme A → 3-Hydroxynonadecanoyl Coenzyme A  (mitochondrion)
   Genes: HADHA or ECHS1

790. 3-Hydroxyacyl Coenzyme A Dehydrogenase (HMR_3176), EC 1.1.1.35, 1.1.1.211
   Nicotinamide Adenine Dinucleotide + 3-Hydroxynonadecanoyl Coenzyme A → Proton + Nicotinamide Adenine Dinucleotide - Reduced + 3-Oxononadecanoyl Coenzyme A  (mitochondrion)
   Genes: HSD17B10 or HADHA or HADH

791. Acetyl Coenzyme A C-Acyltransferase (HMR_3177), EC 2.3.1.16, 1.1.1.211
   Coenzyme A + 3-Oxononadecanoyl Coenzyme A → Acetyl Coenzyme A + Heptadecanoyl Coenzyme A  (mitochondrion)
   Genes: HADHA or HADHB or ACAA2

792. Medium-Chain Acyl Coenzyme A Dehydrogenase (HMR_3218), EC 1.3.8.7, 1.3.8.8, 1.3.8.9, 1.3.99.-
   Flavin Adenine Dinucleotide Oxidized + Docosenoyl Coenzyme A → Flavin Adenine Dinucleotide Reduced + Trans,Cis-2,13-Docosadienoyl Coenzyme A  (mitochondrion)
   Genes: ACADVL or ACADL or ACADM or ACAD9

793. Enoyl Coenzyme A Hydratase (HMR_3219), EC 4.2.1.17
   Water + Trans,Cis-2,13-Docosadienoyl Coenzyme A → 3(S)-Hydroxy-13Cis-Docosenoyl Coenzyme A  (mitochondrion)
   Genes: HADHA or ECHS1

794. 3-Hydroxyacyl Coenzyme A Dehydrogenase (HMR_3220), EC 1.1.1.35, 1.1.1.211
   Nicotinamide Adenine Dinucleotide + 3(S)-Hydroxy-13Cis-Docosenoyl Coenzyme A → Proton + Nicotinamide Adenine Dinucleotide - Reduced + 3-Oxo-13Cis-Docosenoyl Coenzyme A  (mitochondrion)
   Genes: HSD17B10 or HADHA or HADH

795. Acetyl Coenzyme A C-Acyltransferase (HMR_3221), EC 2.3.1.16, 1.1.1.211
   Coenzyme A + 3-Oxo-13Cis-Docosenoyl Coenzyme A → Acetyl Coenzyme A + 11Z-Eicosenoyl Coenzyme A  (mitochondrion)
   Genes: HADHA or HADHB or ACAA2

796. Medium-Chain Acyl Coenzyme A Dehydrogenase (HMR_3222), EC 1.3.8.7, 1.3.8.8, 1.3.8.9, 1.3.99.-
   Flavin Adenine Dinucleotide Oxidized + 11Z-Eicosenoyl Coenzyme A → Flavin Adenine Dinucleotide Reduced + Trans,Cis-2,11-Eicosadienoyl Coenzyme A  (mitochondrion)
   Genes: ACADVL or ACADL or ACADM or ACAD9

797. Enoyl Coenzyme A Hydratase (HMR_3223), EC 4.2.1.17
   Water + Trans,Cis-2,11-Eicosadienoyl Coenzyme A → 3(S)-Hydroxy-11-Cis-Eicosenoyl Coenzyme A  (mitochondrion)
   Genes: HADHA or ECHS1

798. 3-Hydroxyacyl Coenzyme A Dehydrogenase (HMR_3224), EC 1.1.1.35, 1.1.1.211
   Nicotinamide Adenine Dinucleotide + 3(S)-Hydroxy-11-Cis-Eicosenoyl Coenzyme A → Proton + Nicotinamide Adenine Dinucleotide - Reduced + 3-Oxo-11-Cis-Eicosenoyl Coenzyme A  (mitochondrion)
   Genes: HSD17B10 or HADHA or HADH

799. Acetyl Coenzyme A C-Acyltransferase (HMR_3225), EC 2.3.1.16, 1.1.1.211
   Coenzyme A + 3-Oxo-11-Cis-Eicosenoyl Coenzyme A → Acetyl Coenzyme A + Octadecenoyl Coenzyme A (N-C18:1 Coenzyme A)  (mitochondrion)
   Genes: HADHA or HADHB or ACAA2

800. Medium-Chain Acyl Coenzyme A Dehydrogenase (HMR_3240), EC 1.3.8.7, 1.3.8.8, 1.3.8.9, 1.3.99.-
   Flavin Adenine Dinucleotide Oxidized + 13Z-Eicosenoyl Coenzyme A → Flavin Adenine Dinucleotide Reduced + Trans,Cis-2,13-Eicosadienoyl Coenzyme A  (mitochondrion)
   Genes: ACADVL or ACADL or ACADM or ACAD9

801. Enoyl Coenzyme A Hydratase (HMR_3241), EC 4.2.1.17
   Water + Trans,Cis-2,13-Eicosadienoyl Coenzyme A → 3(S)-Hydroxy-13-Cis-Eicosenoyl Coenzyme A  (mitochondrion)
   Genes: HADHA or ECHS1

802. 3-Hydroxyacyl Coenzyme A Dehydrogenase (HMR_3242), EC 1.1.1.35, 1.1.1.211
   Nicotinamide Adenine Dinucleotide + 3(S)-Hydroxy-13-Cis-Eicosenoyl Coenzyme A → Proton + Nicotinamide Adenine Dinucleotide - Reduced + 3-Oxo-13-Cis-Eicosenoyl Coenzyme A  (mitochondrion)
   Genes: HSD17B10 or HADHA or HADH

803. Acetyl Coenzyme A C-Acyltransferase (HMR_3243), EC 2.3.1.16, 1.1.1.211
   Coenzyme A + 3-Oxo-13-Cis-Eicosenoyl Coenzyme A → Acetyl Coenzyme A + 11Z-Octadecenoyl Coenzyme A  (mitochondrion)
   Genes: HADHA or HADHB or ACAA2

804. Medium-Chain Acyl Coenzyme A Dehydrogenase (HMR_3244), EC 1.3.8.7, 1.3.8.8, 1.3.8.9, 1.3.99.-
   Flavin Adenine Dinucleotide Oxidized + 11Z-Octadecenoyl Coenzyme A → Flavin Adenine Dinucleotide Reduced + Trans,Cis-Octadeca-2,11-Dienoyl Coenzyme A  (mitochondrion)
   Genes: ACADVL or ACADL or ACADM or ACAD9

805. Enoyl Coenzyme A Hydratase (HMR_3245), EC 4.2.1.17
   Water + Trans,Cis-Octadeca-2,11-Dienoyl Coenzyme A → (S)-3-Hydroxy-11-Cis-Octadecenoyl Coenzyme A  (mitochondrion)
   Genes: HADHA or ECHS1

806. 3-Hydroxyacyl Coenzyme A Dehydrogenase (HMR_3246), EC 1.1.1.35, 1.1.1.211
   Nicotinamide Adenine Dinucleotide + (S)-3-Hydroxy-11-Cis-Octadecenoyl Coenzyme A → Proton + Nicotinamide Adenine Dinucleotide - Reduced + 3-Oxo-11-Cis-Octadecenoyl Coenzyme A  (mitochondrion)
   Genes: HSD17B10 or HADHA or HADH

807. Acetyl Coenzyme A C-Acyltransferase (HMR_3247), EC 2.3.1.16, 1.1.1.211
   Coenzyme A + 3-Oxo-11-Cis-Octadecenoyl Coenzyme A → Acetyl Coenzyme A + Palmitoleyl Coenzyme A  (mitochondrion)
   Genes: HADHA or HADHB or ACAA2

808. Acyl Coenzyme A Oxidase (HMR_3326), EC 1.3.3.6
   Oxygen + 17Z-Hexacosenoyl Coenzyme A → Hydrogen Peroxide + Trans,Cis-2,17-Hexacosadienoyl Coenzyme A  (peroxisome)
   Genes: ACOX3 or ACOX1

809. Enoyl Coenzyme A Hydratase (HMR_3327), EC 4.2.1.17
   Water + Trans,Cis-2,17-Hexacosadienoyl Coenzyme A → 3(S)-Hydroxy-Hexacosenoyl Coenzyme A  (peroxisome)
   Genes: EHHADH

810. 3-Hydroxyacyl Coenzyme A Dehydrogenase (HMR_3328), EC 1.1.1.35, 1.1.1.211
   Nicotinamide Adenine Dinucleotide + 3(S)-Hydroxy-Hexacosenoyl Coenzyme A → Proton + Nicotinamide Adenine Dinucleotide - Reduced + 3-Oxo-Hexacosenoyl Coenzyme A  (peroxisome)
   Genes: EHHADH or HSD17B4

811. Acetyl Coenzyme A C-Acyltransferase (HMR_3329), EC 2.3.1.16
   Coenzyme A + 3-Oxo-Hexacosenoyl Coenzyme A → Acetyl Coenzyme A + Cis-15-Tetracosenoyl Coenzyme A  (peroxisome)
   Genes: ACAA1 or MYO5B

812. Beta Oxidation of Long Chain Fatty Acid (FAOXC241181x), EC 4.2.1.74
   3 Nicotinamide Adenine Dinucleotide + 3 Coenzyme A + 3 Oxygen + 3 Water + Cis-15-Tetracosenoyl Coenzyme A → 3 Proton + 3 Nicotinamide Adenine Dinucleotide - Reduced + 3 Acetyl Coenzyme A + 3 Hydrogen Peroxide + Octadecenoyl Coenzyme A (N-C18:1 Coenzyme A)  (peroxisome)
   Genes: (HSD17B4 and ACAA1 and ACOX1) or (ACOX1 and ACAA1 and EHHADH) or (ACOX1 and HSD17B4 and ACAA1) or (ACAA1 and ACOX1 and EHHADH)
   Note: peroxisomal (very long chain FA) - in peroxisome, no fad, 1ste set of beta-ox is by acyl-coa oxidase (passes electrons directly to o2 -> h2o2) c24:1 -> c18:1 - 3 rounds beta-ox 4 step FAO lumped also includes EC 1.1.1.35, 1.1.1.211, 1.3.3.6, 4.2.1.17, 4.2.1.74 NJ

813. Acyl Coenzyme A Oxidase (HMR_3342), EC 1.3.3.6
   Oxygen + Octadecenoyl Coenzyme A (N-C18:1 Coenzyme A) → Hydrogen Peroxide + Trans,Cis-Octadeca-2,9-Dienoyl Coenzyme A  (peroxisome)
   Genes: ACOX3 or ACOX1

814. Enoyl Coenzyme A Hydratase (HMR_3343), EC 4.2.1.17
   Water + Trans,Cis-Octadeca-2,9-Dienoyl Coenzyme A → (S)-3-Hydroxyoleyleoyl Coenzyme A  (peroxisome)
   Genes: EHHADH

815. 3-Hydroxyacyl Coenzyme A Dehydrogenase (HMR_3344), EC 1.1.1.35, 1.1.1.211
   Nicotinamide Adenine Dinucleotide + (S)-3-Hydroxyoleyleoyl Coenzyme A → Proton + Nicotinamide Adenine Dinucleotide - Reduced + 3-Oxooleoyl Coenzyme A  (peroxisome)
   Genes: EHHADH or HSD17B4

816. Acetyl Coenzyme A C-Acyltransferase (HMR_3345), EC 2.3.1.16
   Coenzyme A + 3-Oxooleoyl Coenzyme A → Acetyl Coenzyme A + 7Z-Hexadecenoyl Coenzyme A  (peroxisome)
   Genes: ACAA1 or MYO5B

817. Acyl Coenzyme A Oxidase (HMR_3346), EC 1.3.3.6
   Oxygen + 7Z-Hexadecenoyl Coenzyme A → Hydrogen Peroxide + Trans,Cis-Hexadeca-2,7-Dienoyl Coenzyme A  (peroxisome)
   Genes: ACOX3 or ACOX1
   Evidence: PMID 1047780, 8973539, 11135616

818. Enoyl Coenzyme A Hydratase (HMR_3347), EC 4.2.1.17
   Water + Trans,Cis-Hexadeca-2,7-Dienoyl Coenzyme A → (S)-3-Hydroxy-7-Hexadecenoyl Coenzyme A  (peroxisome)
   Genes: EHHADH
   Evidence: PMID 9920399, 10407780, 9568246, 7923814

819. 3-Hydroxyacyl Coenzyme A Dehydrogenase (HMR_3348), EC 1.1.1.35, 1.1.1.211
   Nicotinamide Adenine Dinucleotide + (S)-3-Hydroxy-7-Hexadecenoyl Coenzyme A → Proton + Nicotinamide Adenine Dinucleotide - Reduced + 3-Oxo-7-Hexadecenoyl Coenzyme A  (peroxisome)
   Genes: EHHADH or HSD17B4
   Evidence: PMID 7923814, 8319713, 11427448, 9920399

820. Acetyl Coenzyme A C-Acyltransferase (HMR_3349), EC 2.3.1.16
   Coenzyme A + 3-Oxo-7-Hexadecenoyl Coenzyme A → Acetyl Coenzyme A + 5Z-Tetradecenoyl Coenzyme A  (peroxisome)
   Genes: ACAA1 or MYO5B
   Evidence: PMID 7923814, 9920399, 9568246

821. Acyl Coenzyme A Oxidase (HMR_3350), EC 1.3.3.6
   Oxygen + 5Z-Tetradecenoyl Coenzyme A → Hydrogen Peroxide + Trans,Cis-Myristo-2,5-Dienoyl Coenzyme A  (peroxisome)
   Genes: ACOX3 or ACOX1
   Evidence: PMID 1047780, 8973539, 11135616

822. Enoyl Coenzyme A Hydratase (HMR_3351), EC 4.2.1.17
   Water + Trans,Cis-Myristo-2,5-Dienoyl Coenzyme A → Cis-(3S)-Hydroxytetradec-5-Enoyl Coenzyme A  (peroxisome)
   Genes: EHHADH
   Evidence: PMID 9568246, 7923814, 9920399, 10407780

823. 3-Hydroxyacyl Coenzyme A Dehydrogenase (HMR_3352), EC 1.1.1.35, 1.1.1.211
   Nicotinamide Adenine Dinucleotide + Cis-(3S)-Hydroxytetradec-5-Enoyl Coenzyme A → Proton + Nicotinamide Adenine Dinucleotide - Reduced + 3-Oxomyrist-5-Enoyl Coenzyme A  (peroxisome)
   Genes: EHHADH or HSD17B4
   Evidence: PMID 8319713, 11427448, 9920399, 7923814

824. Acetyl Coenzyme A C-Acyltransferase (HMR_3353), EC 2.3.1.16
   Coenzyme A + 3-Oxomyrist-5-Enoyl Coenzyme A → Acetyl Coenzyme A + Cis-Dodec-3-Enoyl Coenzyme A  (peroxisome)
   Genes: ACAA1 or MYO5B
   Evidence: PMID 9920399, 9568246, 7923814

825. Isomerization (C12:1), Peroxisomal (FAOXC121x)
   Cis-Dodec-3-Enoyl Coenzyme A → Trans-Dodec-2-Enoyl Coenzyme A  (peroxisome)
   Genes: EHHADH or ECI2
   Evidence: PMID 2303409, 10419495

826. Fatty Acid Beta Oxidation (C24:1->C22:1), Peroxisomal (FAOXC241C221x)
   Nicotinamide Adenine Dinucleotide + Coenzyme A + Oxygen + Water + Cis-15-Tetracosenoyl Coenzyme A → Proton + Nicotinamide Adenine Dinucleotide - Reduced + Acetyl Coenzyme A + Hydrogen Peroxide + 13-Docosenoyl Coenzyme A  (peroxisome)
   Genes: ACOX1 and EHHADH and HSD17B4 and ACAA1
   Evidence: PMID 20626744
   Note: one cycle of peroxisomal beta oxidation

827. Fatty Acid Beta Oxidation (C22:1->C20:1), Peroxisomal (FAOXC221C201x)
   Nicotinamide Adenine Dinucleotide + Coenzyme A + Oxygen + Water + 13-Docosenoyl Coenzyme A → Proton + Nicotinamide Adenine Dinucleotide - Reduced + Acetyl Coenzyme A + Hydrogen Peroxide + 11-Eicosenoyl Coenzyme A  (peroxisome)
   Genes: ACOX1 and EHHADH and HSD17B4 and ACAA1
   Evidence: PMID 20626744
   Note: one cycle of peroxisomal beta oxidation

828. Fatty Acid Beta Xoidation (C20:1->C18:1), Peroxisomal (FAOXC201C181x)
   Nicotinamide Adenine Dinucleotide + Coenzyme A + Oxygen + Water + 11-Eicosenoyl Coenzyme A → Proton + Nicotinamide Adenine Dinucleotide - Reduced + Acetyl Coenzyme A + Hydrogen Peroxide + 9-Octadecenoyl Coenzyme A  (peroxisome)
   Genes: ACOX1 and EHHADH and HSD17B4 and ACAA1
   Evidence: PMID 20626744, 3821403
   Note: one cycle of peroxisomal beta oxidation

829. Fatty Acid Beta Xoidation (C18:1->C16:1), Peroxisomal (FAOXC181C161x)
   Nicotinamide Adenine Dinucleotide + Coenzyme A + Oxygen + Water + 9-Octadecenoyl Coenzyme A → Proton + Nicotinamide Adenine Dinucleotide - Reduced + Acetyl Coenzyme A + Hydrogen Peroxide + 7-Hexadecenoyl Coenzyme A  (peroxisome)
   Genes: ACOX1 and EHHADH and HSD17B4 and ACAA1
   Evidence: PMID 10709653, 11296696, 11330072, 16766224, 3821403

830. Fatty Acid Beta Xoidation (C16:1->C14:1), Peroxisomal (FAOXC161C141x)
   Nicotinamide Adenine Dinucleotide + Coenzyme A + Oxygen + Water + 7-Hexadecenoyl Coenzyme A → Proton + Nicotinamide Adenine Dinucleotide - Reduced + Acetyl Coenzyme A + Hydrogen Peroxide + 5-Tetradecenoyl Coenzyme A  (peroxisome)
   Genes: ACOX1 and EHHADH and HSD17B4 and ACAA1
   Evidence: PMID 10709653, 11296696, 11330072, 16766224

831. Fatty Acid Beta Xoidation (C14:1->C12:1), Peroxisomal (FAOXC141C121x)
   Nicotinamide Adenine Dinucleotide + Coenzyme A + Oxygen + Water + 5-Tetradecenoyl Coenzyme A → Proton + Nicotinamide Adenine Dinucleotide - Reduced + Acetyl Coenzyme A + Hydrogen Peroxide + Cis-Dodec-3-Enoyl Coenzyme A  (peroxisome)
   Genes: ACOX1 and EHHADH and HSD17B4 and ACAA1
   Evidence: PMID 10709653, 11296696, 11330072, 16766224

832. Acyl Coenzyme A Oxidase (HMR_3330), EC 1.3.3.6
   Oxygen + Cis-15-Tetracosenoyl Coenzyme A → Hydrogen Peroxide + Trans,Cis-2,15-Tetracosadienoyl Coenzyme A  (peroxisome)
   Genes: ACOX3 or ACOX1

833. Enoyl Coenzyme A Hydratase (HMR_3331), EC 4.2.1.17
   Water + Trans,Cis-2,15-Tetracosadienoyl Coenzyme A → 3(S)-Hydroxy-Cis-15-Tetracosaenoyl Coenzyme A  (peroxisome)
   Genes: EHHADH

834. 3-Hydroxyacyl Coenzyme A Dehydrogenase (HMR_3332), EC 1.1.1.35, 1.1.1.211
   Nicotinamide Adenine Dinucleotide + 3(S)-Hydroxy-Cis-15-Tetracosaenoyl Coenzyme A → Proton + Nicotinamide Adenine Dinucleotide - Reduced + 3-Oxo-Cis-15-Tetracosaenoyl Coenzyme A  (peroxisome)
   Genes: EHHADH or HSD17B4

835. Acetyl Coenzyme A C-Acyltransferase (HMR_3333), EC 2.3.1.16
   Coenzyme A + 3-Oxo-Cis-15-Tetracosaenoyl Coenzyme A → Acetyl Coenzyme A + Docosenoyl Coenzyme A  (peroxisome)
   Genes: ACAA1 or MYO5B

836. Acyl Coenzyme A Oxidase (HMR_3334), EC 1.3.3.6
   Oxygen + Docosenoyl Coenzyme A → Hydrogen Peroxide + Trans,Cis-2,13-Docosadienoyl Coenzyme A  (peroxisome)
   Genes: ACOX3 or ACOX1